Curated chemical-gene interactions, Comparative Toxicogenomics Database
Organism: Homo sapiens

The compound results in decreased expression of mRNA:
- ACTN2, AMPH, APP, BLOC1S6, CHURC1, DEAF1, DNPH1, EIF5A, ENHO, NUCKS1, PDYN, PMEPA1, PREPL, SLC25A23, SNAP25, STXBP1, STXBP6, SV2A, SYN2A, SYN2B, SYNGR3, SYT1, UGCG, VTI1B (PMID 16710320)

The compound results in increased expression of mRNA:
- FAM153A, FAS, ITGB1BP1, NPIPB3, NTRK2, PDE4DIP, SEPTIN4, SLC25A37, TFRC (PMID 16710320)

The compound results in decreased expression of protein:
- BDNF, NGF (PMID 17715210)
- DRD2 (PMID 11126397)

The compound binds to protein:
- CES1 (PMID 9311626)

Interactions in context:
- ACHE protein results in increased metabolism of the compound (PMID 30080993)
- [ACHE protein results in increased metabolism of the compound] which results in increased chemical synthesis of 6-O-monoacetylmorphine (PMID 30080993)
- BCHE protein results in increased metabolism of the compound (PMID 30080993)
- [BCHE protein results in increased metabolism of the compound] which results in increased chemical synthesis of 6-O-monoacetylmorphine (PMID 30080993)
- CES1 protein results in decreased acetylation of the compound (PMID 9311626)
- CES1 protein results in increased hydrolysis of the compound (PMID 12679808, 12773168, 8930175)
- Cocaine inhibits the reaction [CES1 protein results in increased hydrolysis of the compound] (PMID 8930175)
- CES2 protein results in increased hydrolysis of the compound (PMID 25445008, 8930175, 9169443)
- Cocaine inhibits the reaction [CES2 protein results in increased hydrolysis of the compound] (PMID 8930175)
- [Cocaine co-treated with the compound] results in increased expression of IFNG protein (PMID 16766138)
- [Cocaine co-treated with the compound] results in increased expression of IL10 protein (PMID 16766138)
- [Cocaine co-treated with the compound] results in increased expression of IL2 protein (PMID 16766138)
- [Cocaine co-treated with the compound] results in increased expression of IL4 protein (PMID 16766138)
- [Cocaine co-treated with the compound] results in increased expression of TNF protein (PMID 16766138)

Effects on cell and tissue processes:
- the compound results in increased leukocyte degranulation, in Mast Cells (PMID 16765536)

Compound: Heroin (MeSH D003932)
